Biosynthesis of rhizomide A, rhizomide B, rhizomide C in Paraburkholderia rhizoxinica HKI 454

Organism: Paraburkholderia rhizoxinica HKI 454 (NCBI taxon 882378)
Biosynthetic class: NRPS, Type I
Locus: NC_014718.1, positions 23940-46916
Annotation: completeness unknown, quality questionable.

Compounds
rhizomide A
rhizomide B
rhizomide C

Genes, in cluster order
RBRH_RS12370 (WP_013428324.1; 7658 aa, + strand): non-ribosomal peptide synthetase. predicted role: biosynthetic; domain order Condensation_Starter - AMP-binding - PCP - Condensation_LCL - AMP-binding - PCP - Condensation_LCL - AMP-binding - PCP - Condensation_Dual - AMP-binding - PCP - Condensation_Dual - AMP-binding - PCP - Condensation_LCL - AMP-binding - PCP - Condensation_Dual - AMP-binding - PCP - Thioesterase

Assembly line
Modules named Unk have no recorded position, so they may be out of order or listed twice.
Module Unk01 on RBRH_RS12370 (NRPS type1): adenylation selecting leucine [Structure-based inference; Sequence-based prediction]
Module Unk02 on RBRH_RS12370 (NRPS type1): adenylation selecting threonine [Structure-based inference; Sequence-based prediction]
Module Unk03 on RBRH_RS12370 (NRPS type1): adenylation selecting tyrosine [Structure-based inference; Sequence-based prediction]
Module Unk04 on RBRH_RS12370 (NRPS type1): adenylation selecting alanine [Structure-based inference; Sequence-based prediction]
Module Unk05 on RBRH_RS12370 (NRPS type1): adenylation selecting alanine, serine [Structure-based inference; Sequence-based prediction]
Module Unk06 on RBRH_RS12370 (NRPS type1): adenylation selecting alanine, serine [Structure-based inference; Sequence-based prediction]
Module Unk07 on RBRH_RS12370 (NRPS type1): adenylation selecting valine [Structure-based inference; Sequence-based prediction]

References: PMID 29666226